Relations of Homo sapiens SLITRK2 in Comparative Toxicogenomics Database, through Pathway Commons
Pathway Commons computed the links between genes from records about chemicals. Many just mean that two genes share a chemical or a treatment in the cited papers.

SLITRK2 is affected by CGP 52608 [PMID 28238834]; arsenite(3-) [PMID 23974009]; benzo[a]pyrene [PMID 27901495]; cadmium atom [PMID 35301059]; copper(II) sulfate [PMID 19549813]; folic acid [PMID 21867686]; gemcitabine [PMID 17039268]; lead(0) [PMID 28903495]; sodium arsenite [PMID 34032870]; valproic acid [PMID 28001369, 29154799].
SLITRK2 is in a complex with RORA.